Il15ra (MGI:MGI:104644)
Organism: Mus musculus
Type: Gene Ontology causal activity model

Annotated activities:
- Il15ra acts causally upstream of or within positive regulation of natural killer cell differentiation [mutant phenotype: PMID 14607906]
Other statements:
- Il15ra (located in cytoplasmic vesicle) [direct assay: PMID 20374432]
- Il15ra (located in plasma membrane) [direct assay: PMID 20374432]